Regulator: MEF2A (myocyte enhancer factor 2A)
Species: Homo sapiens
Database: CollecTRI2
Regulator class: DNA-binding transcription factor
Content: signed links from curated resources and from text mining of abstracts (ExTRI2); counts in brackets are statements of an increase or a decrease

Activated targets (104):
- ABRA (actin binding Rho activating protein): ExTRI2; PMID 17415416
- ACTG2 (actin gamma 2, smooth muscle): GEREDB; PMID 15480995
- ACTN4 (actinin alpha 4): ExTRI2; PMID 16980305
- AKT1 (AKT serine/threonine kinase 1): ExTRI2 (3 up, 1 down); PMID 31182679, 26482596
- ALKBH1 (alkB homolog 1, histone H2A dioxygenase): ExTRI2; PMID 17341613
- ASPH (aspartate beta-hydroxylase): ExTRI2, NTNU Curated (4 up, 0 down); PMID 17341613, 15798210
- ATF3 (activating transcription factor 3): ExTRI2, NTNU Curated (2 up, 0 down); PMID 17108111
- ATG4B (autophagy related 4B cysteine peptidase): ExTRI2; PMID 35637410
- ATP2A2 (ATPase sarcoplasmic/endoplasmic reticulum Ca2+ transporting 2): ExTRI2, GEREDB (5 up, 0 down); PMID 8977381
- ATP9B (ATPase phospholipid transporting 9B): ExTRI2; PMID 21798083
- BCL2L2 (BCL2 like 2): ExTRI2; PMID 19458239
- BCO1 (beta-carotene oxygenase 1): ExTRI2, GEREDB (2 up, 0 down); PMID 16504037
- BDNF (brain derived neurotrophic factor): ExTRI2; PMID 32521278
- BMP2 (bone morphogenetic protein 2): ExTRI2, GEREDB (4 up, 0 down); PMID 12663654
- CASP3 (caspase 3): ExTRI2; PMID 27698266
- CASP7 (caspase 7): ExTRI2; PMID 27698266
- CASQ2 (calsequestrin 2): ExTRI2; PMID 17938175, 28886186
- CITED2 (Cbp/p300 interacting transactivator with ED-rich tail 2): ExTRI2; PMID 26240138
- CKM (creatine kinase, M-type): ExTRI2, TFactS (5 up, 0 down); PMID 8206996, 8900050, 21797989, 20178747
- CMYA5 (cardiomyopathy associated 5): ExTRI2; PMID 16407236
- COL15A1 (collagen type XV alpha 1 chain): ExTRI2 (2 up, 0 down); PMID 34853731
- COL1A1 (collagen type I alpha 1 chain): GEREDB; PMID 15480995
- CPT1B (carnitine palmitoyltransferase 1B): ExTRI2, TFactS, NTNU Curated (6 up, 0 down); PMID 19233164, 12611894, 25213552
- CTNNB1 (catenin beta 1): ExTRI2 (4 up, 0 down); PMID 33863999, 35477537
- DDIAS (DNA damage induced apoptosis suppressor): ExTRI2; PMID 27412911
- DES (desmin): ExTRI2 (2 up, 0 down); PMID 27292777, 9497371
- DIO3 (iodothyronine deiodinase 3): ExTRI2 (3 up, 0 down); PMID 23154418, 26999812, 26240138, 29606596
- DLK1 (delta like non-canonical Notch ligand 1): ExTRI2 (2 up, 0 down); PMID 29606596
- DLL4 (delta like canonical Notch ligand 4): ExTRI2; PMID 27898394
- DMD (dystrophin): ExTRI2; PMID 9092671
- EGR2 (early growth response 2): ExTRI2; PMID 35569678
- ENO3 (enolase 3): ExTRI2; PMID 7565752
- FOXO3 (forkhead box O3): ExTRI2; PMID 27698266
- HCP5 (HLA complex P5): ExTRI2 (3 up, 0 down); PMID 33613117
- HLA-C (major histocompatibility complex, class I, C): ExTRI2 (2 up, 0 down); PMID 12663654, 17189205
- IL10 (interleukin 10): ExTRI2, CytReg, GEREDB, Pavlidis2021 (2 up, 1 down); PMID 21454555, 19058854
- IL1RN (interleukin 1 receptor antagonist): CytReg; PMID 21454555
- JCHAIN (joining chain of multimeric IgA and IgM): ExTRI2, NTNU Curated (4 up, 0 down); PMID 9748293, 10336503
- JPH2 (junctophilin 2): NTNU Curated; PMID 15798210
- JUN (Jun proto-oncogene, AP-1 transcription factor subunit): ExTRI2, TRRUST, TFactS, GOA, GEREDB, NTNU Curated, DoRothEA_A (12 up, 4 down); PMID 12054430, 10403485, 7760790, 19389706, 12016267, 1406636, 8355696, 22622902 and 5 more
- KLF2 (KLF transcription factor 2): ExTRI2, GEREDB, NTNU Curated, DoRothEA_A (14 up, 2 down); PMID 19696400, 19696221, 19106103, 35569678, 15988006, 20042720, 33406884, 32382091 and 2 more
- KLF4 (KLF transcription factor 4): ExTRI2, NTNU Curated (5 up, 0 down); PMID 23884787, 24797675, 19968965, 29104011
- KLF5 (KLF transcription factor 5): ExTRI2; PMID 20086047
- KMT2D (lysine methyltransferase 2D): ExTRI2; PMID 35477537
- LDHB (lactate dehydrogenase B): ExTRI2 (2 up, 0 down); PMID 27738103, 22135324
- LDLR (low density lipoprotein receptor): ExTRI2; PMID 28878225
- MAPK14 (mitogen-activated protein kinase 14): TRRUST; PMID 18073218
- MAPK7 (mitogen-activated protein kinase 7): ExTRI2, TRRUST (2 up, 0 down); PMID 18073218, 34129840
- MB (myoglobin): ExTRI2, TFactS, GEREDB, NTNU Curated (3 up, 0 down); PMID 20675543, 1406677, 16419034, 27348124
- MEF2C (myocyte enhancer factor 2C): ExTRI2, GEREDB (2 up, 1 down); PMID 11904443, 17101791, 21233771, 12379849, 21136170
- MEG3 (maternally expressed 3): ExTRI2; PMID 26999812, 26240138
- MEOX2 (mesenchyme homeobox 2): ExTRI2; PMID 7623821
- MIR1-1 (microRNA 1-1): GEREDB; PMID 16166373
- MMP10 (matrix metallopeptidase 10): ExTRI2, TRRUST, NTNU Curated (6 up, 1 down); PMID 19935709, 16873063, 18463162
- MSTN (myostatin): ExTRI2; PMID 24344126, 23185892
- MYF6 (myogenic factor 6): ExTRI2, TFactS, SIGNOR (6 up, 0 down); PMID 7739551
- MYH1 (myosin heavy chain 1): SIGNOR (2 up, 0 down); PMID 15728583
- MYH10 (myosin heavy chain 10): SIGNOR (2 up, 0 down); PMID 15728583
- MYH2 (myosin heavy chain 2): ExTRI2, SIGNOR (3 up, 0 down); PMID 15728583, 12235157
- MYH7 (myosin heavy chain 7): ExTRI2; PMID 33826407, 25915937
- MYH7B (myosin heavy chain 7B): NTNU Curated; PMID 22422726
- MYL11 (myosin light chain 11): GEREDB; PMID 10025512
- MYL2 (myosin light chain 2): ExTRI2; PMID 8423788, 10207035
- MYOCD (myocardin): ExTRI2, NTNU Curated; PMID 17021041, 22275376, 32681840
- MYOD1 (myogenic differentiation 1): ExTRI2, GEREDB (5 up, 0 down); PMID 17377068, 11809751
- MYOG (myogenin): ExTRI2, TFactS, NTNU Curated (17 up, 0 down); PMID 1324403, 26563778, 10896679, 17352741, 10548518, 15546868, 12694204, 11069766 and 5 more
- NAMPT (nicotinamide phosphoribosyltransferase): ExTRI2; PMID 23888946
- NFE2L2 (NFE2 like bZIP transcription factor 2): ExTRI2; PMID 29743487
- NOS3 (nitric oxide synthase 3): ExTRI2, GEREDB; PMID 20042720
- NPPA (natriuretic peptide A): ExTRI2 (3 up, 0 down); PMID 21244855, 15466416
- NR4A1 (nuclear receptor subfamily 4 group A member 1): ExTRI2, NTNU Curated (8 up, 1 down); PMID 10933397, 10944115, 11046135, 11385620, 23536182, 10531067, 23159930, 26992905
- NR4A2 (nuclear receptor subfamily 4 group A member 2): ExTRI2; PMID 35569678
- NRF1 (nuclear respiratory factor 1): ExTRI2, TRRUST; PMID 18222924
- NTF3 (neurotrophin 3): ExTRI2; PMID 12917366
- ORC1 (origin recognition complex subunit 1): ExTRI2; PMID 37772772
- PCGEM1 (PCGEM1 prostate-specific transcript): ExTRI2 (2 up, 0 down); PMID 29749452
- PCNA (proliferating cell nuclear antigen): GEREDB; PMID 15480995
- PFKFB3 (6-phosphofructo-2-kinase/fructose-2,6-biphosphatase 3): ExTRI2; PMID 38113141, 10260195
- PGAM2 (phosphoglycerate mutase 2): ExTRI2; PMID 1328854, 7926808
- PIK3CA (phosphatidylinositol-4,5-bisphosphate 3-kinase catalytic subunit alpha): ExTRI2; PMID 31182679
- PIK3CG (phosphatidylinositol-4,5-bisphosphate 3-kinase catalytic subunit gamma): ExTRI2; PMID 31182679, 30885136
- PPARD (peroxisome proliferator activated receptor delta): ExTRI2; PMID 30888859
- PPARGC1A (PPARG coactivator 1 alpha): ExTRI2, TRRUST, GEREDB, NTNU Curated (3 up, 0 down); PMID 18222924, 20359506, 12578979, 32012382, 27445305, 18974883
- PRKAA2 (protein kinase AMP-activated catalytic subunit alpha 2): ExTRI2; PMID 28351867
- PTGS2 (prostaglandin-endoperoxide synthase 2): ExTRI2 (2 up, 0 down); PMID 21244855
- RRAD (RRAD, Ras related glycolysis inhibitor and calcium channel regulator): ExTRI2; PMID 16221735
- SERPINE1 (serpin family E member 1): ExTRI2 (3 up, 0 down); PMID 26032256
- SIRT1 (sirtuin 1): ExTRI2 (4 up, 1 down); PMID 31182679, 35047575
- SLC2A4 (solute carrier family 2 member 4): ExTRI2, HTRI, TRRUST, TFactS, SIGNOR, GEREDB, NTNU Curated, DoRothEA_A (39 up, 3 down); PMID 18198354, 14630949, 15294043, 12097321, 12641495, 19321702, 18647882, 18326493 and 36 more
- SOD3 (superoxide dismutase 3): ExTRI2 (4 up, 1 down); PMID 29842805, 28751803
- SOX2 (SRY-box transcription factor 2): ExTRI2; PMID 31887658
- SYNGAP1 (synaptic Ras GTPase activating protein 1): ExTRI2, GEREDB; PMID 16484497, 36030255
- TBX5 (T-box transcription factor 5): ExTRI2; PMID 33221539
- TGFB1 (transforming growth factor beta 1): ExTRI2; PMID 25087096
- THBD (thrombomodulin): ExTRI2; PMID 19696221
- TNNI3 (troponin I3, cardiac type): ExTRI2, TRRUST, NTNU Curated (2 up, 0 down); PMID 10652194, 9738004
- TNNT1 (troponin T1, slow skeletal type): NTNU Curated; PMID 9089392
- TPM1 (tropomyosin 1): GEREDB, NTNU Curated (2 up, 0 down); PMID 9070325, 15737621
- TRIM72 (tripartite motif containing 72): ExTRI2 (4 up, 0 down); PMID 20399744
- XIRP1 (xin actin binding repeat containing 1): ExTRI2; PMID 17855775
- XIRP2 (xin actin binding repeat containing 2): ExTRI2 (2 up, 0 down); PMID 17046827, 20093629, 29570242
- ZBTB7A (zinc finger and BTB domain containing 7A): ExTRI2; PMID 26164003
- ZEB2 (zinc finger E-box binding homeobox 2): ExTRI2 (2 up, 0 down); PMID 33863999
- ZNF123P (zinc finger protein 123, pseudogene): ExTRI2 (2 up, 0 down); PMID 21468593

Repressed targets (30):
- AMOTL2 (angiomotin like 2): ExTRI2; PMID 35698637
- ARC (activity regulated cytoskeleton associated protein): ExTRI2 (2 up, 2 down); PMID 16484497, 23382855, 30584064, 29588465, 29264923
- ATP1A2 (ATPase Na+/K+ transporting subunit alpha 2): ExTRI2; PMID 25217591
- CAPN3 (calpain 3): ExTRI2; PMID 29783071
- EDN1 (endothelin 1): ExTRI2; PMID 33545365
- FMR1 (fragile X messenger ribonucleoprotein 1): ExTRI2; PMID 23511190
- GNRH1 (gonadotropin releasing hormone 1): TFactS
- GPNMB (glycoprotein nmb): ExTRI2 (0 up, 3 down); PMID 31315839
- HDAC9 (histone deacetylase 9): ExTRI2; PMID 17101791, 34290714
- HSPB7 (heat shock protein family B (small) member 7): ExTRI2 (1 up, 1 down); PMID 27632998, 25217591
- IL11 (interleukin 11): ExTRI2; PMID 33042272
- IL2 (interleukin 2): ExTRI2, NTNU Curated (2 up, 1 down); PMID 14722108, 17559812
- IL6 (interleukin 6): ExTRI2, GEREDB (1 up, 1 down); PMID 19907005, 37669859
- LMOD3 (leiomodin 3): ExTRI2; PMID 25217591
- MED23 (mediator complex subunit 23): ExTRI2; PMID 29995456
- MEF2D (myocyte enhancer factor 2D): ExTRI2, GEREDB (2 up, 1 down); PMID 19458239, 11316766, 16264271, 12379849, 26992905
- MIR148A (microRNA 148a): ExTRI2; PMID 29749452
- MIR494 (microRNA 494): ExTRI2 (1 up, 1 down); PMID 28624225
- MYH6 (myosin heavy chain 6): ExTRI2, TFactS, NTNU Curated (3 up, 1 down); PMID 15737621, 10458488
- NGFR (nerve growth factor receptor): NTNU Curated; PMID 9588207
- SFRP2 (secreted frizzled related protein 2): ExTRI2; PMID 23154418
- SHC1 (SHC adaptor protein 1): ExTRI2; PMID 19696221
- SLC2A1 (solute carrier family 2 member 1): ExTRI2; PMID 32236769
- SMAD3 (SMAD family member 3): ExTRI2; PMID 38206179
- SMAD7 (SMAD family member 7): ExTRI2 (1 up, 2 down); PMID 36263180, 38206179
- SMARCA2 (SWI/SNF related BAF chromatin remodeling complex subunit ATPase 2): ExTRI2; PMID 21478907
- SORBS2 (sorbin and SH3 domain containing 2): ExTRI2; PMID 25217591
- SOST (sclerostin): ExTRI2, TRRUST, GEREDB, DoRothEA_A (1 up, 3 down); PMID 17696759, 26361013
- SYT1 (synaptotagmin 1): ExTRI2, NTNU Curated (0 up, 3 down); PMID 23486945
- TMEM182 (transmembrane protein 182): ExTRI2; PMID 25217591

Targets with no sign in the literature, given a positive sign by the database's default rules (45):
- FBXO8 (F-box protein 8): ExTRI2; PMID 27916606
- FSD1 (fibronectin type III and SPRY domain containing 1): ExTRI2; PMID 15951802
- IL12RB2 (interleukin 12 receptor subunit beta 2): ExTRI2; PMID 26552659
- ZNF266 (zinc finger protein 266): HTRI; PMID 21468593
- MCTP2 (multiple C2 and transmembrane domain containing 2): ExTRI2; PMID 25217591
- COX6A1 (cytochrome c oxidase subunit 6A1): TRRUST; PMID 18222924
- HEPHL1 (hephaestin like 1): ExTRI2; PMID 9009275, 19923262
- MYH14 (myosin heavy chain 14): NTNU Curated; PMID 12016267
- FNIP1 (folliculin interacting protein 1): ExTRI2; PMID 37772772
- CCL2 (C-C motif chemokine ligand 2): ExTRI2; PMID 15178640
- PTPRC (protein tyrosine phosphatase receptor type C): ExTRI2; PMID 35796437
- DUSP6 (dual specificity phosphatase 6): ExTRI2; PMID 25217591
- ACTC1 (actin alpha cardiac muscle 1): ExTRI2; PMID 15491989
- MYH4 (myosin heavy chain 4): NTNU Curated; PMID 21798083
- PDHA1 (pyruvate dehydrogenase E1 subunit alpha 1): ExTRI2; PMID 37554180
- RUNX2 (RUNX family transcription factor 2): ExTRI2; PMID 37434855
- ALDOA (aldolase, fructose-bisphosphate A): TFactS, GEREDB; PMID 8413246
- MFN2 (mitofusin 2): ExTRI2; PMID 25147362
- ADPRHL1 (ADP-ribosylhydrolase like 1): ExTRI2; PMID 34492228
- MEF2A (myocyte enhancer factor 2A): TRRUST; PMID 18222924
- KLF6 (KLF transcription factor 6): ExTRI2; PMID 27551452
- SPAG9 (sperm associated antigen 9): ExTRI2; PMID 35796437
- AXIN2 (axin 2): ExTRI2; PMID 35440565
- DBH (dopamine beta-hydroxylase): HTRI; PMID 20009769
- NDUFA1 (NADH:ubiquinone oxidoreductase subunit A1): ExTRI2; PMID 8938439
- ABCB6 (ATP binding cassette subfamily B member 6 (LAN blood group)): ExTRI2; PMID 29416681
- PDE10A (phosphodiesterase 10A): ExTRI2; PMID 26421691
- NOTCH1 (notch receptor 1): ExTRI2; PMID 33406884
- TNNI2 (troponin I2, fast skeletal type): ExTRI2; PMID 27292777
- PCDH10 (protocadherin 10): ExTRI2; PMID 23260144
- PRRX1 (paired related homeobox 1): ExTRI2; PMID 25217591
- FNIP2 (folliculin interacting protein 2): ExTRI2; PMID 37772772
- SOX9 (SRY-box transcription factor 9): ExTRI2; PMID 37434855
- BARX2 (BARX homeobox 2): NTNU Curated; PMID 12486129
- DLL1 (delta like canonical Notch ligand 1): ExTRI2; PMID 33406884
- COX8A (cytochrome c oxidase subunit 8A): ExTRI2; PMID 9752724
- QKI (QKI, KH domain containing RNA binding): ExTRI2; PMID 26421691
- CKMT2 (creatine kinase, mitochondrial 2): ExTRI2; PMID 1917943
- CAPN2 (calpain 2): ExTRI2; PMID 12559913
- MMP9 (matrix metallopeptidase 9): ExTRI2; PMID 37019881
- PRDM16 (PR/SET domain 16): ExTRI2; PMID 23143398
- CD14 (CD14 molecule): NTNU Curated; PMID 12213324
- MYOM2 (myomesin 2): ExTRI2; PMID 27292777
- NOTCH3 (notch receptor 3): ExTRI2; PMID 38115797
- JAG1 (jagged canonical Notch ligand 1): ExTRI2; PMID 33406884
